Protein phosphatase 1A (gene PPM1A, UniProt O62829, BMDBP00524)

Organism: Bos taurus
Type: enzyme
EC: 3.1.3.16
General function: Signal transduction mechanisms
Specific function: Enzyme with a broad specificity. Negatively regulates TGF-beta signaling through dephosphorylating SMAD2 and SMAD3, resulting in their dissociation from SMAD4, nuclear export of the SMADs and termination of the TGF-beta-mediated signaling (By similarity). Dephosphorylates PRKAA1 and PRKAA2. Plays an important role in the termination of TNF-alpha-mediated NF-kappa-B activation through dephosphorylating and inactivating IKBKB/IKKB (By similarity).

Associated metabolites
Magnesium; Manganese